MNXR191251: galactosylceramidase

Reaction: an N-acylsphingosine + D-galactose = a beta-D-galactosyl-N-acylsphingosine + H2O
Not balanced or not checked.
Compounds:
- an N-acylsphingosine (MNXM1105909; metacycM:N-Acylsphingosine), C19H36NO3*, charge 0, SMILES [*]C(=O)N[C@@H](CO)[C@H](O)/C=C/CCCCCCCCCCCCC
- D-galactose (MNXM1108176; chebi:4139), C6H12O6, charge 0, SMILES OC[C@H]1OC(O)[C@H](O)[C@@H](O)[C@H]1O
- a beta-D-galactosyl-N-acylsphingosine (MNXM1105961; metacycM:A-GALACTOSYLCERAMIDE), C25H46NO8*, charge 0, SMILES [*]C(=O)N[C@@H](CO[C@@H]1O[C@H](CO)[C@H](O)[C@H](O)[C@H]1O)[C@H](O)/C=C/CCCCCCCCCCCCC
- H2O (WATER; mnx:WATER), H2O, charge 0, SMILES [H]O[H]
EC numbers: 3.2.1.46 (galactosylceramidase); 3.2.1.62 (glycosylceramidase)

The same reaction in each source database:
- MetaCyc GALACTOSYLCERAMIDASE-RXN: a beta-D-galactosyl-N-acylsphingosine + H2O => an N-acylsphingosine + D-galactopyranose
